# CDC7
Type: protein
Organism: Homo sapiens
Identifier: O00311
Protein name: Cell division cycle 7-related protein kinase

Targets:
CDC7 up-regulates the activity of CLSPN by phosphorylation. PMID 27401717
CDC7 up-regulates the activity of DTD1 by phosphorylation at Thr187, Ser194, Ser182, Ser181, Ser205, Ser179, Ser197, Ser196, Ser204. PMID 25258324
CDC7 up-regulates MCM2 by phosphorylation at Ser139, Ser41, Ser53, Ser108, Ser27, Ser5, Ser40, Ser13. PMID 16446360, PMID 19647517, PMID 16899510
CDC7 up-regulates MCM4 by phosphorylation. PMID 21070963
CDC7 up-regulates MCM7 by phosphorylation. PMID 21070963
CDC7 up-regulates PSIP1 by phosphorylation at Ser206. PMID 7231784
CDC7 up-regulates the activity of TARDBP by phosphorylation at Ser410, Ser409. PMID 23424178
CDC7 down-regulates the activity of CDC5L by phosphorylation. PMID 32099015
CDC7 down-regulates ESCO1 by phosphorylation. PMID 23314252
CDC7 acts, with unknown effect, on RAD18 by phosphorylation at Ser434. PMID 21098111